RHEA:75423: (R,S)-butane-2,3-diol + NAD(+) = (R)-acetoin + NADH + H(+)

Left side:
- (R,S)-butane-2,3-diol [meso-butane-2,3-diol]: CHEBI:75460; formula C4H10O2, charge 0; SMILES C[C@H](O)[C@@H](C)O
- NAD(+) [NAD(1−)]: CHEBI:57540; formula C21H26N7O14P2, charge -1; SMILES NC(=O)c1ccc[n+]([C@@H]2O[C@H](COP(=O)([O-])OP(=O)([O-])OC[C@H]3O[C@@H](n4cnc5c(N)ncnc54)[C@H](O)[C@@H]3O)[C@@H](O)[C@H]2O)c1
Right side:
- (R)-acetoin: CHEBI:15686; formula C4H8O2, charge 0; SMILES CC(=O)[C@@H](C)O
- NADH [NADH(2−)]: CHEBI:57945; formula C21H27N7O14P2, charge -2; SMILES NC(=O)C1=CN([C@@H]2O[C@H](COP(=O)([O-])OP(=O)([O-])OC[C@H]3O[C@@H](n4cnc5c(N)ncnc54)[C@H](O)[C@@H]3O)[C@@H](O)[C@H]2O)C=CC1
- H(+) [hydron]: CHEBI:15378; formula H, charge 1; SMILES [H+]
Reaction SMILES (left to right): C[C@H](O)[C@@H](C)O.NC(=O)C1=CC=C[N+]([C@@H]2O[C@H](COP(=O)([O-])OP(=O)([O-])OC[C@H]3O[C@@H](N4C=NC5=C4N=CN=C5N)[C@H](O)[C@@H]3O)[C@@H](O)[C@H]2O)=C1>>CC(=O)[C@@H](C)O.NC(=O)C1=CN([C@@H]2O[C@H](COP(=O)([O-])OP(=O)([O-])OC[C@H]3O[C@@H](N4C=NC5=C4N=CN=C5N)[C@H](O)[C@@H]3O)[C@@H](O)[C@H]2O)C=CC1.[H+]
Status: approved, chemically balanced.
Gene Ontology function: GO:0004022 alcohol dehydrogenase (NAD+) activity
Cross-references: KEGG R10505; MetaCyc RXN-11035
Specific form of: a secondary alcohol + NAD(+) = a ketone + NADH + H(+) (RHEA:10740)

Enzymes curated in Swiss-Prot (1 proteins, 1 organisms):
- Serratia marcescens: budC, Meso-2,3-butanediol dehydrogenase (H9XP47; experimental; PMID:23666479)

Literature: PMID:23666479
